Reactions recorded in ECMDB (Escherichia coli K-12 MG1655)

2 PGP(12:0(3-OH)/15:0) + Water => 2 PG(12:0(3-OH)/15:0) + Phosphate (PW_R005372)
2 PGP(12:0(3-OH)/15:0cyclo) + Water => 2 PG(12:0(3-OH)/15:0cyclo) + Phosphate (PW_R005376)
2 PGP(12:0(3-OH)/17:0cycw7c) + Water => 2 PG(12:0(3-OH)/17:0cycw7c) + Phosphate (PW_R005381)
2 PGP(12:0(3-OH)/18:1(9Z)) + Water => 2 PG(12:0(3-OH)/18:1(9Z)) + Phosphate (PW_R005390)
2 PGP(12:0(3-OH)/19:0cycv8c) + Water => 2 PG(12:0(3-OH)/19:0cycv8c) + Phosphate (PW_R005394)
2 PGP(12:0(3-OH)/19:iso) + Water => 2 PG(12:0(3-OH)/19:iso) + Phosphate (PW_R005398)
2 PGP(12:0/10:0(3-OH)) + Water => 2 PG(12:0/10:0(3-OH)) + Phosphate (PW_R005402)
2 PGP(12:0/14:0(3-OH)) + Water => 2 PG(12:0/14:0(3-OH)) + Phosphate (PW_R005414)
Glucosamine 6-phosphate + Water => Fructose 6-phosphate + Ammonium (PMID 21988831)
2 PGP(12:0/19:iso) + Water => 2 PG(12:0/19:iso) + Phosphate (PW_R005423)
2 PGP(14:0(3-OH)/12:0(3-OH)) + Water => 2 PG(14:0(3-OH)/12:0(3-OH)) + Phosphate (PW_R005427)
2 PGP(14:0(3-OH)/12:0) + Water => 2 PG(14:0(3-OH)/12:0) + Phosphate (PW_R005431)
2 PGP(14:0(3-OH)/16:1(9Z)) + Water => 2 PG(14:0(3-OH)/16:1(9Z)) + Phosphate (PW_R005448)
2 PGP(14:0(3-OH)/17:0cycw7c) + Water => 2 PG(14:0(3-OH)/17:0cycw7c) + Phosphate (PW_R005456)
2 PGP(14:0/12:0(3-OH)) + Water => 2 PG(14:0/12:0(3-OH)) + Phosphate (PW_R005461)
2 PGP(15:0/10:0(3-OH)) + Water => 2 PG(15:0/10:0(3-OH)) + Phosphate (PW_R005469)
2 PGP(15:0/12:0(3-OH)) + Water => 2 PG(15:0/12:0(3-OH)) + Phosphate (PW_R005473)
2 PGP(15:0cyclo/10:0(3-OH)) + Water => 2 PG(15:0cyclo/10:0(3-OH)) + Phosphate (PW_R005481)
2 PGP(16:0/10:0(3-OH)) + Water => 2 PG(16:0/10:0(3-OH)) + Phosphate (PW_R005485)
Adenosine triphosphate + L-Glutamine + tRNA(Gln) => Adenosine monophosphate + L-Glutaminyl-tRNA(Gln) + Pyrophosphate (PMID 21988831)
2 PGP(16:0/14:0(3-OH)) + Water => 2 PG(16:0/14:0(3-OH)) + Phosphate (PW_R005489)
2 PGP(16:1(9Z)/14:0(3-OH)) + Water => 2 PG(16:1(9Z)/14:0(3-OH)) + Phosphate (PW_R005503)
2 PGP(16:1(9Z)/17:0cycw7c) + Water => 2 PG(16:1(9Z)/17:0cycw7c) + Phosphate (PW_R005508)
2 PGP(17:0cycw7c/10:0(3-OH)) + Water => 2 PG(17:0cycw7c/10:0(3-OH)) + Phosphate (PW_R005528)
2 PGP(17:0cycw7c/12:0(3-OH)) + Water => 2 PG(17:0cycw7c/12:0(3-OH)) + Phosphate (PW_R005538)
PE(14:0/14:0) + PG(10:0(3-OH)/17:0cycw7c) => Ethanolamine + CL(10:0(3-OH)/17:0cycw7c/14:0/14:0) (PW_R005313)
PG(14:0/14:0) + PE(10:0/17:0cycw7c) => Ethanolamine + CL(10:0/17:0cycw7c/14:0/14:0) (PW_R005337)
PG(12:0/12:0) + PE(12:0(3-OH)/12:0(3-OH)) => Ethanolamine + CL(12:0(3-OH)/12:0(3-OH)/12:0/12:0) (PW_R005354)
PE(12:0(3-OH)/12:0) + PG(12:0/12:0) => Ethanolamine + CL(12:0(3-OH)/12:0/12:0/12:0) (PW_R005360)
PE(12:0(3-OH)/17:0cycw7c) + PG(12:0/12:0) => Ethanolamine + CL(12:0(3-OH)/17:0cycw7c/12:0/12:0) (PW_R005386)
PE(12:0/12:0(3-OH)) + PG(12:0/12:0) => Ethanolamine + CL(12:0/12:0(3-OH)/12:0/12:0) (PW_R005408)
PE(14:0(3-OH)/14:0(3-OH)) + PG(14:0/14:0) => Ethanolamine + CL(14:0(3-OH)/14:0(3-OH)/14:0/14:0) (PW_R005436)
PE(14:0(3-OH)/14:0) + PG(14:0/14:0) => Ethanolamine + CL(14:0(3-OH)/14:0/14:0/14:0) (PW_R005440)
PE(14:0(3-OH)/16:0) + PG(16:0/16:0) => Ethanolamine + CL(14:0(3-OH)/16:0/16:0/16:0) (PW_R005445)
PE(14:0(3-OH)/16:1(9Z)) + PG(14:0/14:0) => Ethanolamine + CL(14:0(3-OH)/16:1(9Z)/14:0/14:0) (PW_R005452)
PG(14:0(3-OH)/17:0cycw7c) + PE(14:0/14:0) => Ethanolamine + CL(14:0(3-OH)/17:0cycw7c/14:0/14:0) (PW_R005458)
PE(14:0/14:0(3-OH)) + PG(14:0/14:0) => Ethanolamine + CL(14:0/14:0(3-OH)/14:0/14:0) (PW_R005466)
PE(15:0/14:0(3-OH)) + PG(14:0/14:0) => Ethanolamine + CL(15:0/14:0(3-OH)/14:0/14:0) (PW_R005478)
PG(12:0/12:0) + PE(16:0/12:0) => Ethanolamine + CL(16:0/12:0/12:0/12:0) (PW_R005492)
Acetyl-CoA + Water + Oxalacetic acid <=> Citric acid + Coenzyme A + Hydrogen ion (R00351; PMID 21988831)
PE(16:1(9Z)/10:0) + PG(14:0/14:0) => Ethanolamine + CL(16:1(9Z)/10:0/14:0/14:0) (PW_R005495)
PE(16:1(9Z)/12:0) + PG(12:0/12:0) => CL(16:1(9Z)/12:0/12:0/12:0) + Ethanolamine (PW_R005497)
PE(16:1(9Z)/14:0(3-OH)) + PG(14:0/14:0) => Ethanolamine + CL(16:1(9Z)/14:0(3-OH)/14:0/14:0) (PW_R005501)
PE(14:0(3-OH)/17:0cycw7c) + PG(16:1(9Z)/17:0cycw7c) => Ethanolamine + CL(16:1(9Z)/17:0cycw7c/14:0/17:0cycw7c) (PW_R005510)
PE(16:1(9Z)/19:0) + PG(14:0/14:0) => Ethanolamine + CL(16:1(9Z)/19:0/14:0/14:0) (PW_R005515)
PE(16:1(9Z)/19:0) + PG(16:0/16:0) => Ethanolamine + CL(16:1(9Z)/19:0/16:0/16:0) (PW_R005517)
PE(16:1(9Z)/19:0) + PG(16:1(9Z)/19:0) => Ethanolamine + CL(16:1(9Z)/19:0/16:1(9Z)/19:0) (PW_R005518)
PE(17:0/16:1(9Z)) + PG(14:0/14:0) => Ethanolamine + CL(17:0/16:1(9Z)/14:0/14:0) (PW_R005523)
PE(17:0/16:1(9Z)) + PG(16:0/16:0) => Ethanolamine + CL(17:0/16:1(9Z)/16:0/16:0) (PW_R005524)
PE(17:0cycw7c/10:0(3-OH)) + PG(10:0/10:0) => Ethanolamine + CL(17:0cycw7c/10:0(3-OH)/10:0/10:0) (PW_R005531)
2,5-Diketo-D-gluconate + Hydrogen ion + NADPH => 2 -Dehydro-L-gulonate + NADP (PMID 21988831)
Water + 2(alpha-D-Mannosyl-6-phosphate)-D-glycerate => Glyceric acid + Mannose 6-phosphate (PMID 21988831)
PE(17:0cycw7c/10:0(3-OH)) + PG(14:0/14:0) => CL(17:0cycw7c/10:0(3-OH)/14:0/14:0) + Ethanolamine (PW_R005532)
PE(17:0cycw7c/10:0(3-OH)) + PG(14:0/14:0) => Ethanolamine + CL(17:0cycw7c/10:0/14:0/14:0) (PW_R005535)
PE(12:0/12:0) + PG(17:0cycw7c/12:0(3-OH)) => Ethanolamine + CL(17:0cycw7c/12:0(3-OH)/12:0/12:0) (PW_R005540)
2 PG(10:0(3-OH)/10:0) => Glycerol + CL(10:0(3-OH)/10:0/10:0(3-OH)/10:0) (PW_R005284)
2 PG(10:0(3-OH)/12:0(3-OH)) => Glycerol + CL(10:0(3-OH)/12:0(3-OH)/10:0(3-OH)/12:0(3-OH)) (PW_R005288)
2 PG(10:0(3-OH)/12:0) => Glycerol + CL(10:0(3-OH)/12:0/10:0(3-OH)/12:0) (PW_R005292)
2 PG(10:0(3-OH)/15:0cyclo) => CL(10:0(3-OH)/15:0cyclo/10:0(3-OH)/15:0cyclo) + Glycerol (PW_R005297)
2 PG(10:0(3-OH)/16:0) => CL(10:0(3-OH)/16:0/10:0(3-OH)/16:0) + Glycerol (PW_R005301)